Pathway figure: Role of the BM niche in MM pathogenesis
Paper: Pathogenesis beyond the cancer clone(s) in multiple myeloma. Giada Bianchi, et al. Blood. 2015 May 14;125(20):3049-3058. PMC4432002, Figure 2
Automatic matches of the figure's words to Homo sapiens gene names (unchecked): TGFA, IL4, CCL2, BPI, POLI, CXCL12

Caption: Role of the BM niche in MM pathogenesis. The blue oval in the center is the MMC, with its close interplay with cellular and acellular components of the BM. The pale orange ovals represent relevant cytokines/chemokines in the BM milieu. Dotted arrows indicate differentiation, whereas solid arrows indicate secretion and/or effect on a target cell. Yellow squares contain a synopsis of the overall effect of cytokines and cell-to-cell contact on the target cell. Key signaling cascades, transmembrane proteins, and intracellular organelles, which are of interest for molecularly targeted therapies, are represented. BMSC, BM stromal cell; CAF, cancer-associated fibroblast; CCL2, chemokine (C-C motif) ligand 2; CTLA4, cytotoxic T-lymphocyte-associated protein 4; CXCL12, chemokine (C-X-C motif) ligand 12; CXCR4, chemokine (C-X-C motif) receptor 4; DKK-1, dickkopf WNT signaling pathway inhibitor 1; ER, endoplasmic reticulum; FN, fibronectin; HGF, hepatocyte growth factor; HIF-1α, hypoxia-inducible factor 1α; ICAM1, intercellular adhesion molecule 1; IGF-1, insulinlike growth factor 1; ITGB1, integrin β1; ITGB2, integrin β2; JNK, c-JUN N-terminal kinase; MAPK1, mitogen-activated protein kinase 1; MDSC, myeloid-derived suppressor cell; MIP-1α, macrophage inflammatory protein 1α; MUC-1, mucin 1; NK-T cells, natural killer T cells; OPG, osteoprotegerin; PD-1, programmed cell death 1; PD-L1, programmed ligand death 1; RANK, receptor activator of NF-κB; RANKL, RANK ligand; RBC, red blood cell; TGF-β, transforming growth factor β; TH17, T helper 17 cell; Treg, regulatory T cell; VCAM1, vascular cell adhesion molecule 1; VEGFA, vascular endothelial growth factor A; WNT, wingless-type. Adapted from Bianchi and Anderson with permission.
